Ptprs
Organism: Mus musculus
Protein name: Receptor-type tyrosine-protein phosphatase S

Receptors in cell-cell communication lists:
Ntrk3 (NT-3 growth factor receptor): listed by CellChatDB v2, ConnectomeDB2025; PTPR signalling; secreted signaling; PMID 21262467, 25385546
Lrrc4b (Leucine-rich repeat-containing protein 4B): listed by ConnectomeDB2025; most lists have ligand and receptor the other way round; inferred from the human pair; PMID 20139422, 23345436
Slitrk1 (SLIT and NTRK-like protein 1): listed by ConnectomeDB2025; most lists have ligand and receptor the other way round; inferred from the human pair; PMID 23345436
Slitrk2 (SLIT and NTRK-like protein 2): listed by ConnectomeDB2025; most lists have ligand and receptor the other way round; inferred from the human pair; PMID 23345436
Slitrk3 (SLIT and NTRK-like protein 3): listed by ConnectomeDB2025; inferred from the human pair; PMID 23345436